Pathway figure: Comparative insights into Fusobacterium nucleatum and Helicobacter pylori in human cancers
Paper: Comparative insights into Fusobacterium nucleatum and Helicobacter pylori in human cancers. Alua Gusmaulemova, et al. Front Microbiol. 2025;16(NA). PMC12583222, F1
Automatic matches of the figure's words to Homo sapiens gene names (unchecked): NFKBIA, NFKB1, PSMA1, PSMA2, PSMA3, PSMA4, PSMA5, PSMA6, PSMA7, PSMA8, PSMB1, PSMB10, PSMB2, PSMB3, PSMB4, PSMB5, PSMB6, PSMB7, PSMB8, PSMB9, PSMC1, PSMC2, PSMC3, PSMC4, PSMC5, PSMC6, PSMD1, PSMD10, PSMD11, PSMD12, PSMD13, PSMD14, PSMD2, PSMD3, PSMD4, PSMD5, PSMD6, PSMD7, PSMD8, PSMD9, PSME1, PSME2, PSME3, PSMF1, SEM1, USP5, CHUK, IKBKB, IKBKG, IKBKE, TBK1, RELA, CD40, ARHGEF7, ASCC1, H3P40, ERVK-9, ERVK-11, ERVK-19

Caption: NF-κB signaling pathway and its role in inflammation and tumorigenesis
